Pathway: D-arabinitol metabolism
Organism: Klebsiella pneumoniae

Class: Carbohydrate metabolism

Member: D-arabinitol 4-dehydrogenase, gene dalD, UniProt O52720, EC 1.1.1.11
  D-arabinitol + NAD(+) = D-xylulose + NADH + H(+) [RHEA:17921]
